kanosamine biosynthesis II

Source: MetaCyc pathway diagram

Identifier: PWY8J2-22

Processes:
1. NAD+ + D-glucopyranose 6-phosphate => NADH + 3-dehydro-D-glucose 6-phosphate + H+
   catalysed by: NtdC
2. 3-dehydro-D-glucose 6-phosphate + glu <=> 2-oxoglutarate + D-kanosamine 6-phosphate
   catalysed by: NtdA
3. D-kanosamine 6-phosphate + H2O => kanosamine + phosphate
   catalysed by: NtdB
